Reaction: 2 UDP + 2 CDP + 3 CMP + 3 ADP + Lipopolysaccharide (Ecoli) = 2 CDP-ethanolamine + 3 ADP-L-glycero-beta-D-manno-heptose + 2 UDP-alpha-D-glucose + 3 CMP-3-deoxy-beta-D-manno-octulosonate + alpha-Kdo-(2->4)-alpha-Kdo-(2->6)-lipid A (E. coli)
Not balanced or not checked.

The same reaction in each source database:
- ModelSEED: 2 UDP-glucose + 4 H+ + 2 CDPethanolamine + 3 CMP-KDO + kdo2-lipid a + 3 ADP-L-glycero-D-manno-heptose = 3 ADP + 2 UDP + 3 CMP + 2 CDP + lipopolysaccharide (Ecoli)

Names: Lipopolysaccharide synthesis (Ecoli); LPSSYN_EC

Source identifiers: ModelSEED rxn10088
MetaNetX MNXR152185
